EIF3D (Homo sapiens): relations recorded in Comparative Toxicogenomics Database
Gene-to-gene relations here were derived automatically, often by joining two papers through a shared chemical. They need not mean that one gene acts on the other.

EIF3D has its expression controlled by FGF2 [PMID 37664457].
EIF3D has its state changed by OGA.
EIF3D is affected by 2,4,6-tribromophenol [PMID 31675489]; CD437 [PMID 12958071]; N(alpha)-methyl-L-tryptophan [PMID 31054353]; all-trans-retinoic acid [PMID 33167477]; atrazine [PMID 22378314]; bisphenol A [PMID 30903817, 37567409]; butan-1-ol [PMID 29432896]; chloropicrin [PMID 26352163]; cyclosporin A [PMID 20106945, 25562108]; doxorubicin [PMID 29803840]; enzyme inhibitor [PMID 23301498]; ivermectin [PMID 32959892]; perfluorohexanesulfonic acid [PMID 25812627]; perfluorononanoic acid [PMID 25812627]; perfluorooctane-1-sulfonic acid [PMID 25812627]; perfluorooctanoic acid [PMID 25812627]; picoxystrobin [PMID 33512557]; ribonucleotide; rotenone [PMID 33512557]; sodium arsenite [PMID 30528433]; sunitinib [PMID 31533062]; valproic acid [PMID 17292431, 19101580, 21427059, 23179753, 25979313].